MNXR184884: reaction in the MetaNetX namespace

Reaction: FeS-Cluster-Co-Chaperones + CD-SP-2Fe2S-Complex = Co-chaperone-SP-2Fe2S-Complex + an [L-cysteine desulfurase]
Not balanced or not checked.

The same reaction in each source database:
- ModelSEED rxn42960: FeS-Cluster-Co-Chaperones + CD-SP-2Fe2S-Complex = L-Cysteine-Desulfurases + Co-chaperone-SP-2Fe2S-Complex
